UTP14A: innate immunity interactions
Curated in InnateDB. Organism: Homo sapiens.

Ubiquitination reaction involving UTP14A and UBB (ubiquitination reaction). ubiquitinase assay, T cell, T-lymphocyte cell line, PMID 24816145